Asparagine and aspartate metabolism

Organism: Toxoplasma gondii ME49
Source: Library of Apicomplexan Metabolic Pathways (LAMP)

Enzymes:
- Aspartate carbamoyltransferase; EC Number: 2.1.3.2; Gene id: TGME49_291640; Protein localisation: Nucleus; Localisation data source: Previous publication
- Aspartate transaminase; EC Number: 2.6.1.1; Gene id: TGME49_248600; Protein localisation: Cytosol; Localisation data source: Previous publication
- Aspartate-tRNA ligase; EC Number: 6.1.1.12; Gene id: TGME49_202530; Protein localisation: Cytosol; Localisation data source: Previous publication
- Asparagine-tRNA ligase; EC Number: 6.1.1.22; Gene id: TGME49_270510; Protein localisation: Cytosol; Localisation data source: Previous publication
- Adenylosuccinate synthase; EC Number: 6.3.4.4; Gene id: TGME49_279450; Protein localisation: Cytosol; Localisation data source: Previous publication
- Asparagine synthase; EC Number: 6.3.5.4; Gene id: TGME49_253430; Protein localisation: Extracellular?; Localisation data source: Previous publication
- other listed genes: TGME49_018430, TGME49_018440, TGME49_050860, TGME49_053505
- other listed genes: TGME49_072580, TGME49_100633, TGME49_116460
- other listed genes: TGME49_032460, TGME49_039450, TGME49_093750, TGME49_100645
- other listed genes: TGME49_113800

This metabolic pathway is same as the MPMP pathway of asparagine and aspartate metabolism for Plasmodium falciparum. The amino acids asparagine and aspartate are non-essential and de novo synthesised in both Toxoplasma gondii and P. falciparum [1]. The enzyme aspartate transaminase present in this pathway can catalyse reversible conversion of glutamate and oxaloacetate to aspartate and 2-oxoglutarate depending on the availability of amino acids and TCA cycle intermediates. The enzyme asparagine synthase (.6.3.5.4) catalyses conversion of aspartate to asparagine. The enzymes aspartate carbamoyltransferase and adenylosuccinate synthase catalyse synthesis of substrates for pyrimidine biosynthesis, N-carbamoyl-aspartate and adenylosuccinate respectively.
List of genes annotated as tRNA-Asp in the T. gondii genome
List of genes annotated as tRNA-Asn in the T. gondii genome

Sources and fates of metabolites:
- substrate L-Aspartate, from Host
- product Oxaloacetate, used in Tricarboxylic acid (TCA) cycle
- substrate L-Glutamine, from Glutamate metabolism
- product L-Glutamate, used in Glutamate metabolism
- substrate Carbamoylphosphate, from Nitrogen metabolism
- product N-Carbamoyl-L-aspartate, used in Pyrimidine metabolism
- substrate GTP, IMP, from Purine metabolism
- product Adenylosuccinate, used in Purine metabolism
- substrate 2-oxoglutarate, from Pyruvate metabolism, Tricarboxylic acid (TCA) cycle
- product L-Glutamate, used in Glutamate metabolism
